Corynebacterium tuberculostearicum strain DSM 44922 (BioModels MODEL2407310001): Biosynthesis of type II polyketide products
Organism: Corynebacterium tuberculostearicum
1 reaction and 2 genes.
The model assigns no subsystems; reactions are grouped by the KEGG pathway of their KEGG reaction, so a group may be only a fragment of its pathway.

1. FMN reductase (FMNRx), EC 1.5.1.-, 1.5.1.36, 1.5.1.39, 1.5.1.41, 1.5.1.42
   FMN + NADH + H+ => Reduced FMN + NAD+  (cytosol)
   Genes: WP_005324961.1 or WP_179387242.1

Genes: WP_005324961.1, WP_179387242.1